Enprostil (JAN/USAN/INN)
KEGG drug D01891
Also called: Camleed (TN)

Properties:
* Formula: C23H28O6
* Exact mass: 400.1886
* Mol weight: 400.46

Efficacy:
* Antisecretory (gastric acid), Anti-ulcerative, Prostaglandin receptor agonist

Targets:
* PTGER2
* PTGER3

Pathways of the targets:
* cAMP signaling pathway (hsa04024)
* Neuroactive ligand-receptor interaction (hsa04080)
* Inflammatory mediator regulation of TRP channels (hsa04750)

Class:
* Hormonal agent
* DG01961  Prostaglandin derivative
* DG01959  Prostaglandin E2 derivative
* Gastrointestinal agent
* DG01975  Agents for peptic ulcer

Classification:
* Anatomical Therapeutic Chemical (ATC) classification > A ALIMENTARY TRACT AND METABOLISM > A02 DRUGS FOR ACID RELATED DISORDERS > A02B DRUGS FOR PEPTIC ULCER AND GASTRO-OESOPHAGEAL REFLUX DISEASE (GORD) > A02BB Prostaglandins > A02BB02 Enprostil
* Drug groups > Hormonal agent > DG01961  Prostaglandin derivative > DG01959  Prostaglandin E2 derivative
* Drug groups > Gastrointestinal agent > DG01975  Agents for peptic ulcer
* Target-based classification of drugs > G Protein-coupled receptors > Rhodopsin family > Prostaglandin > PTGER2
* Target-based classification of drugs > G Protein-coupled receptors > Rhodopsin family > Prostaglandin > PTGER3

Comment:
* Prostaglandin derivative
* ATC code: A02BB02

Cross-references:
* CAS: 73121-56-9
* PubChem: 7848953
* ChEBI: 31538
* LigandBox: D01891
* NIKKAJI: J32.841C
